Complex: GBAF (SWI/SNF) ATP-dependent chromatin remodeling complex, ACTL6A-BICRA-SMARCA2 variant
Organism: Homo sapiens
Complex Portal accession: CPX-4084
Also called: GBAF complex; non-canonical SWI/SNF complex; non-canonical BAF complex; mammalian SWI/SNF complex; GBAF ATP-dependent chromatin remodeling complex; SWI/SNF ATP-dependent chromatin remodelling complex; GBAF chromatin remodeling complex; SWI/SNF complex; SWItch/Sucrose Non-Fermentable complex; BAF complex; BRM-associated factors complex; mSWI/SNF complex; GLTSCR1-containing chromatin remodeling complex; ncBAF complex; non-canonical BRD9-containing BAF chromatin remodeling complex

An ATP-dependent chromatin remodeling complex that is predominately recruited to CTCF (P49711), KLF4 (O43474) and Sp5-dependent targets sites, promoters and enhancers, depending on cell type. Targeted to chromatin, especially to H3K27ac, H3K4me1 and H3K4me3 markers, via by the bromo domain of its BRD9 subunit. Recruitment may be aided by BRD4 (O60885), especially in embryonic stem cells (ESC). Acts predominantly as a transcriptional activator that regulates tissue development, cell differentiation and cell proliferation and maintains naive pluripotency in ESC. Mutation is several subunits are linked to various cancers. SS18-SSX fusion gene is a hallmark for synovial sarcoma and malignant rhabdoid tumour.

Properties: The SWI/SNF complexes have been reported as consisting of 8 to 14 subunits. It is likely that the two ATPases, SMARCA2/BRM and SMARCA4/BRG1, do not co-occur in the same complex. It is unclear if the 3 BCL7 protein occur in the same complex or form further variants. May contain 2 instances of subunit SMARCC1. Closely related to BICRAL (GLTSCR1L) variant (CPX-4203). Distinguished from the canonical SWI/SNF complexes by the inclusion of BCL7A/B/C, BICRA, BRD9 and SS18 and lack of canonical core subunits ARID1A/B (O14497/Q8NFD5), DPF2 (Q92785), SMARCB1 (Q12824), or SMARCE1 (Q969G3).

Gene Ontology: positive regulation of cell population proliferation (GO:0008284); GBAF complex (GO:0140288); chromatin remodeling (GO:0006338); ATPase activity (GO:0016887); chromatin (GO:0000785); ATP binding (GO:0005524); negative regulation of cell differentiation (GO:0045596); regulation of transcription from RNA polymerase II promoter (GO:0006357); positive regulation of stem cell population maintenance (GO:1902459); ATPase-dependent chromatin remodeler activity (GO:0140658)

Components:
- ACTL6A (Actin-like protein 6A, UniProt O96019)
- SMARCA2 (SWI/SNF-related matrix-associated actin-dependent regulator of chromatin subfamily A member 2, UniProt P51531)
- ACTB (Actin, cytoplasmic 1, UniProt P60709)
- SS18 (Protein SSXT, UniProt Q15532)
- BCL7A (B-cell CLL/lymphoma 7 protein family member A, UniProt Q4VC05)
- BCL7C (B-cell CLL/lymphoma 7 protein family member C, UniProt Q8WUZ0)
- SMARCC1 (SWI/SNF complex subunit SMARCC1, UniProt Q92922)
- SMARCD1 (SWI/SNF-related matrix-associated actin-dependent regulator of chromatin subfamily D member 1, UniProt Q96GM5)
- BCL7B (B-cell CLL/lymphoma 7 protein family member B, UniProt Q9BQE9)
- BRD9 (Bromodomain-containing protein 9, UniProt Q9H8M2)
- BICRA (BRD4-interacting chromatin-remodeling complex-associated protein, UniProt Q9NZM4)

Disease: Malignant rhabdoid tumour (MRT) [EFO:0005701]: a very aggressive form of tumour originally described as a variant of Wilms tumour, which is primarily a kidney tumour that occurs mainly in children.; Synovial sarcoma [EFO:0001376]: A malignant neoplasm characterized by the chromosomal translocation t(X;18)(p11;q11). It can occur at any age, but mainly affects young adults, more commonly males. Although any site can be affected, the vast majority of the cases arise in the deep soft tissues of extremities, especially around the knee. Microscopically, synovial sarcoma is classified as monophasic (with a spindle or epithelial cell component) or biphasic (with both spindle and epithelial cell components). Synovial sarcomas can recur or metastasize to the lungs, bones, and lymph nodes.; Cancer [MONDO:0004992]: a variety of mutations in several subunits can cause a wide range of cancers. Mutations in the BGM homologue BRG1 (P51532) are particularly linked to tumorigenesis.
EC: 3.6.4
Evidence: biological system reconstruction evidence based on inference from background scientific knowledge used in manual assertion (ECO:0005547)
References: PMID PPR59167, PMID 11790558, PMID 23644491, PMID 9843504, PMID 28408647, PMID 30397315, PMID 12620226, PMID 29374058, PMID 30510198